CTCF: innate immunity interactions
Curated in InnateDB. Organism: Homo sapiens.

- CTCF physically associates with NOTCH3 gene (physical association; NOTCH3 DNA). chromatin immunoprecipitation assay, T cell, acute lymphoblastic leukemia cell line, PMID 24984200